# JMJD6
Organism: Homo sapiens
Protein name: Bifunctional arginine demethylase and lysyl-hydroxylase JMJD6

Receptors in cell-cell communication lists:
PTDSS1 (Phosphatidylserine synthase 1): listed by Baccin 2019 (via LIANA), HPMR (via LIANA), OmniPath ligrecextra; most lists have ligand and receptor the other way round; PMID 10811223